UDP-N-acetyl-D-glucosamine + di-trans,poly-cis-Undecaprenyl phosphate <=> UDP + beta-GlcNAc-P-undecaprenol
KEGG reaction R12808

## Equation
UDP-N-acetyl-D-glucosamine + di-trans,poly-cis-Undecaprenyl phosphate <=> UDP + beta-GlcNAc-P-undecaprenol

## Compounds
di-trans,poly-cis-Undecaprenyl phosphate (C17556, C55H91O4P)

## Pathways
Teichoic acid biosynthesis (map00552)

## Orthologs
polyisoprenyl-phosphate glycosyltransferase (gtrB, K20534): E. coli yfdH
lipoteichoic acid polyisoprenyl-phosphate beta-N-acetylglucosaminyltransferase (csbB, K25617)
